Negative regulation of (nuclear import of R-smad:smad4) in TGF beta super family signaling pathway ( TGF-beta_super_family_signaling_pathway(canonical) )

Organism: Homo sapiens
Source: INOH (Pathway Commons 12) MI0018353

Evidence (PubMed): 11752591

Steps:

(1) Phosphorylation
Equation: Smad1 → Smad1_p {phosphorylated}
Location: extrinsic component of cytoplasmic side of plasma membrane
Catalysed by: MAPK
Where:
  Smad1: any of SMAD1
  Smad1_p: any of SMAD1
  MAPK: any of MAPK11, MAPK13, MAPK10, MAPK12, MAPK3, MAPK14, MAPK7, MAPK1, MAPK9, MAPK8
Evidence (PubMed): 11752591

Genes (11): MAPK1, MAPK10, MAPK11, MAPK12, MAPK13, MAPK14, MAPK3, MAPK7, MAPK8, MAPK9, SMAD1